Pseudomonas aeruginosa UCBPP-PA14 (BioModels MODEL2106110001): Phosphonate and phosphinate metabolism
Organism: Pseudomonas aeruginosa UCBPP-PA14
2 reactions and 2 genes.

- Pyruvate + Ciliatine ⇌ L-Alanine + Phosphonoacetaldehyde in the cytosol. (2-Aminoethyl)phosphonate:pyruvate aminotransferase (EC 2.6.1.37), encoded by phnW [PA14_47300].
- H2O + Phosphonoacetaldehyde → Phosphate + Acetaldehyde in the cytosol. 2-phosphonoacetaldehyde hydrolase (EC 3.11.1.1), encoded by phnX [PA14_47280].